nicotinate-nucleotide dimethylbenzimidazole phosphoribosyltransferase (Nicotinate-nucleotide--dimethylbenzimidazole phosphoribosyltransferase, cobT, UniProt B7UWH1)

Organism: Pseudomonas aeruginosa LESB58
EC: 2.4.2.21
Copies in the complex: 2

Function
Catalyzes the synthesis of alpha-ribazole-5'-phosphate from nicotinate mononucleotide (NAMN) and 5,6-dimethylbenzimidazole (DMB).

Reactions catalysed
Dimethylbenzimidazole + nicotinate β-D-ribonucleotide => Hydrogen Ion + Nicotinic acid + N1-(5-Phospho-a-D-ribosyl)-5,6-dimethylbenzimidazole